Cysteine Proteinase Inhibitors
Homo sapiens, Comparative Toxicogenomics Database, MeSH D015853

Interactions in context:
- [Cysteine Proteinase Inhibitors results in decreased activity of USP8 protein] which results in increased expression of BAX protein (PMID 35022897)
- pifithrin inhibits the reaction [[Cysteine Proteinase Inhibitors results in decreased activity of USP8 protein] which results in increased expression of BAX protein] (PMID 35022897)
- [Cysteine Proteinase Inhibitors results in decreased activity of USP8 protein] which results in increased expression of BBC3 protein (PMID 35022897)
- pifithrin inhibits the reaction [[Cysteine Proteinase Inhibitors results in decreased activity of USP8 protein] which results in increased expression of BBC3 protein] (PMID 35022897)
- [Cysteine Proteinase Inhibitors results in decreased activity of USP8 protein] which results in decreased expression of BCL2 protein (PMID 35022897)
- [Cysteine Proteinase Inhibitors results in decreased activity of USP8 protein] which results in decreased expression of BIRC5 protein (PMID 35022897)
- [Cysteine Proteinase Inhibitors results in decreased activity of USP8 protein] which results in increased cleavage of CASP3 protein (PMID 35022897)
- [Cysteine Proteinase Inhibitors results in decreased activity of USP8 protein] which results in decreased expression of CDC25C protein (PMID 35022897)
- [Cysteine Proteinase Inhibitors results in decreased activity of USP8 protein] which results in increased expression of CDKN1A protein (PMID 35022897)
- pifithrin inhibits the reaction [[Cysteine Proteinase Inhibitors results in decreased activity of USP8 protein] which results in increased expression of CDKN1A protein] (PMID 35022897)
- [Cysteine Proteinase Inhibitors results in decreased activity of USP8 protein] which results in decreased expression of EGFR protein (PMID 35022897)
- [Cysteine Proteinase Inhibitors results in decreased activity of USP8 protein] which results in decreased expression of ERBB2 protein (PMID 35022897)
- [Cysteine Proteinase Inhibitors results in decreased activity of USP8 protein] which results in increased expression of H2AX protein modified form (PMID 35022897)
- [Cysteine Proteinase Inhibitors results in decreased activity of USP8 protein] which results in decreased expression of MET protein (PMID 35022897)
- Cysteine Proteinase Inhibitors inhibits the reaction [TNF protein results in increased degradation of NFKBIA protein] (PMID 24085292)
- bafilomycin A1 promotes the reaction [[Cysteine Proteinase Inhibitors results in decreased activity of USP8 protein] which results in increased cleavage of PARP1 protein] (PMID 35022897)
- Chloroquine promotes the reaction [[Cysteine Proteinase Inhibitors results in decreased activity of USP8 protein] which results in increased cleavage of PARP1 protein] (PMID 35022897)
- [Cysteine Proteinase Inhibitors results in decreased activity of USP8 protein] promotes the reaction [bafilomycin A1 results in increased cleavage of PARP1 protein] (PMID 35022897)
- [Cysteine Proteinase Inhibitors results in decreased activity of USP8 protein] promotes the reaction [Chloroquine results in increased cleavage of PARP1 protein] (PMID 35022897)
- [Cysteine Proteinase Inhibitors results in decreased activity of USP8 protein] which results in increased cleavage of PARP1 protein (PMID 35022897)
- pifithrin inhibits the reaction [[Cysteine Proteinase Inhibitors results in decreased activity of USP8 protein] which results in increased cleavage of PARP1 protein] (PMID 35022897)
- [Cysteine Proteinase Inhibitors results in decreased activity of USP8 protein] which results in increased expression of PMAIP1 protein (PMID 35022897)
- pifithrin inhibits the reaction [[Cysteine Proteinase Inhibitors results in decreased activity of USP8 protein] which results in increased expression of PMAIP1 protein] (PMID 35022897)
- [Cysteine Proteinase Inhibitors results in decreased activity of USP8 protein] which results in increased phosphorylation of TP53 protein (PMID 35022897)
- [Cysteine Proteinase Inhibitors results in decreased activity of USP8 protein] which results in decreased expression of XIAP protein (PMID 35022897)

Effects on cell and tissue processes:
- bafilomycin A1 promotes the reaction [[Cysteine Proteinase Inhibitors results in decreased activity of USP8 protein] which results in increased negative regulation of cell population proliferation], in Esophagus, Cell Line, Tumor (PMID 35022897)
- Chloroquine promotes the reaction [[Cysteine Proteinase Inhibitors results in decreased activity of USP8 protein] which results in increased negative regulation of cell population proliferation], in Esophagus, Cell Line, Tumor (PMID 35022897)
- [Cysteine Proteinase Inhibitors results in decreased activity of USP8 protein] which results in increased negative regulation of cell population proliferation, in Esophagus, Cell Line, Tumor (PMID 35022897)
- [Cysteine Proteinase Inhibitors results in decreased activity of USP8 protein] which results in increased negative regulation of G2/M transition of mitotic cell cycle, in Esophagus, Cell Line, Tumor (PMID 35022897)
- pifithrin inhibits the reaction [[Cysteine Proteinase Inhibitors results in decreased activity of USP8 protein] which results in increased negative regulation of G2/M transition of mitotic cell cycle], in Esophagus, Cell Line, Tumor (PMID 35022897)
- [Cysteine Proteinase Inhibitors results in decreased activity of USP8 protein] which results in increased negative regulation of mitochondrial membrane potential, in Esophagus, Cell Line, Tumor (PMID 35022897)
- [Cysteine Proteinase Inhibitors results in decreased activity of USP8 protein] which results in increased positive regulation of autophagosome assembly, in Esophagus, Cell Line, Tumor (PMID 35022897)
- pifithrin inhibits the reaction [[Cysteine Proteinase Inhibitors results in decreased activity of USP8 protein] which results in increased positive regulation of autophagosome assembly], in Esophagus, Cell Line, Tumor (PMID 35022897)
- PRKAA2 protein promotes the reaction [[Cysteine Proteinase Inhibitors results in decreased activity of USP8 protein] which results in increased positive regulation of autophagosome assembly], in Esophagus, Cell Line, Tumor (PMID 35022897)
- [Cysteine Proteinase Inhibitors co-treated with pepstatin] inhibits the reaction [Asbestos, Serpentine results in increased positive regulation of autophagosome maturation], in Lung, Epithelial Cells, Cell Line, Tumor (PMID 24735948)
- [Cysteine Proteinase Inhibitors results in decreased activity of USP8 protein] which results in increased positive regulation of DNA catabolic process, in Esophagus, Cell Line, Tumor (PMID 35022897)
- [Cysteine Proteinase Inhibitors results in decreased activity of USP8 protein] which results in increased positive regulation of DNA damage response, signal transduction by p53 class mediator resulting in transcription of p21 class mediator, in Esophagus, Cell Line, Tumor (PMID 35022897)
- bafilomycin A1 promotes the reaction [[Cysteine Proteinase Inhibitors results in decreased activity of USP8 protein] which results in increased positive regulation of intrinsic apoptotic signaling pathway], in Esophagus, Cell Line, Tumor (PMID 35022897)
- Chloroquine promotes the reaction [[Cysteine Proteinase Inhibitors results in decreased activity of USP8 protein] which results in increased positive regulation of intrinsic apoptotic signaling pathway], in Esophagus, Cell Line, Tumor (PMID 35022897)
- [Cysteine Proteinase Inhibitors results in decreased activity of USP8 protein] which results in increased positive regulation of intrinsic apoptotic signaling pathway by p53 class mediator, in Esophagus, Cell Line, Tumor (PMID 35022897)
- [[Cysteine Proteinase Inhibitors results in decreased activity of USP8 protein] which results in increased positive regulation of intrinsic apoptotic signaling pathway by p53 class mediator] which results in increased expression of BAX protein, in Esophagus, Cell Line, Tumor (PMID 35022897)
- [[Cysteine Proteinase Inhibitors results in decreased activity of USP8 protein] which results in increased positive regulation of intrinsic apoptotic signaling pathway by p53 class mediator] which results in increased expression of BBC3 protein, in Esophagus, Cell Line, Tumor (PMID 35022897)
- [[Cysteine Proteinase Inhibitors results in decreased activity of USP8 protein] which results in increased positive regulation of intrinsic apoptotic signaling pathway by p53 class mediator] which results in increased expression of PMAIP1 protein, in Esophagus, Cell Line, Tumor (PMID 35022897)
- pifithrin inhibits the reaction [[Cysteine Proteinase Inhibitors results in decreased activity of USP8 protein] which results in increased positive regulation of intrinsic apoptotic signaling pathway by p53 class mediator], in Esophagus, Cell Line, Tumor (PMID 35022897)
- [Cysteine Proteinase Inhibitors results in decreased activity of USP8 protein] promotes the reaction [Adenosine Monophosphate results in increased positive regulation of protein serine/threonine kinase activity], in Esophagus, Cell Line, Tumor (PMID 35022897)
- bafilomycin A1 promotes the reaction [[Cysteine Proteinase Inhibitors results in decreased activity of USP8 protein] which results in increased protein lipidation involved in autophagosome assembly], in Esophagus, Cell Line, Tumor (PMID 35022897)
- Chloroquine promotes the reaction [[Cysteine Proteinase Inhibitors results in decreased activity of USP8 protein] which results in increased protein lipidation involved in autophagosome assembly], in Esophagus, Cell Line, Tumor (PMID 35022897)
- [Cysteine Proteinase Inhibitors results in decreased activity of USP8 protein] promotes the reaction [bafilomycin A1 results in increased protein lipidation involved in autophagosome assembly], in Esophagus, Cell Line, Tumor (PMID 35022897)
- [Cysteine Proteinase Inhibitors results in decreased activity of USP8 protein] promotes the reaction [Chloroquine results in increased protein lipidation involved in autophagosome assembly], in Esophagus, Cell Line, Tumor (PMID 35022897)
- [Cysteine Proteinase Inhibitors results in decreased activity of USP8 protein] which results in increased protein lipidation involved in autophagosome assembly, in Esophagus, Cell Line, Tumor (PMID 35022897)
- pifithrin inhibits the reaction [[Cysteine Proteinase Inhibitors results in decreased activity of USP8 protein] which results in increased protein lipidation involved in autophagosome assembly], in Esophagus, Cell Line, Tumor (PMID 35022897)
- PRKAA2 protein promotes the reaction [[Cysteine Proteinase Inhibitors results in decreased activity of USP8 protein] promotes the reaction [Adenosine Monophosphate results in increased protein lipidation involved in autophagosome assembly]], in Esophagus, Cell Line, Tumor (PMID 35022897)
- PRKAA2 protein promotes the reaction [[Cysteine Proteinase Inhibitors results in decreased activity of USP8 protein] which results in increased protein lipidation involved in autophagosome assembly], in Esophagus, Cell Line, Tumor (PMID 35022897)
